MNXR185099: reaction in the MetaNetX namespace

Reaction: 4-coumaroyl-3',4'-dihydroxyphenyllactate (MNXM10183) + Flavin (MNXM729101) + H2O (WATER) = Reduced flavin (MNXM728242) + O2 (MNXM735438) + 4-coumaroyl-4'-hydroxyphenyllactate (MNXM8142)
Not balanced or not checked.

The same reaction in each source database:
- ModelSEED rxn43346: O2 + Reduced flavin + 4-coumaroyl-4'-hydroxyphenyllactate = H2O + H+ + Flavin + 4-coumaroyl-3',4'-dihydroxyphenyllactate
